Possible Homo sapiens genes, matched automatically to the figure's text: HGF, ERBB4, WWOX, JUN, RUNX2, APC

Caption: Wwox-partner protein interactions in signal pathways are affected by absence or reduction of Wwox expression. Wwox, via its first WW domain, binds PPxY domain-containing proteins and sequesters them in the cytoplasm, suppressing their transcriptional transactivation functions. Examples of these proteins are Ap2α/γ, p73, ICD of ErbB4 and juxtamembrane fragments of Met (CTF). Moreover, Wwox competes with other WW domain-containing proteins for binding to these interactor proteins; for example, Wwox outcompetes Yap for binding to the ErbB4 ICD and inhibits the Yap-induced ICD activity. In addition to sequestering the active ErbB4 and Met fragments, Wwox binds and stabilizes the full-length forms of these proteins. In osteoblasts and probably in some solid cancer cells, Wwox associates with chromatin-bound Runx2 and suppresses its transactivation function. Wwox also regulates the Wnt–β-catenin signaling pathway by preventing the nuclear import of the Dvl protein. In response to UV stress, the Wwox–Jun complex is significantly enhanced. This sequesters Jun in the cytoplasm, suppressing its transcriptional activity mediated through Jnk activation. According to work in Chang’s laboratory, Jnk1 may also bind to murine Wwox, blocking cell-cycle progression and inhibiting Wwox-mediated cell death []. Wwox physically interacts with ezrin after PKA-mediated phosphorylation of ezrin, facilitating proton pump H,K-ATPase recruitment to apical membrane during the parietal cell activation. It is likely that there is tissue specificity of individual pathways in signaling growth, stasis, cell or substrate interaction, metabolic activity, differentiation or cell death, with dependence on WW domain networks active in particular organs or contexts.CKI: Casein kinase; CTF: C-terminal fragment; GSK: Glycogen synthase kinase; ICD: Intracellular domain; JNK: Jun N-terminal kinase; PKA: Protein kinase A.
Paper: WWOX gene and gene product: tumor suppression through specific protein interactions. Zaidoun Salah, et al. Future Oncol. ;6(2):249-259. PMC2832309, Figure 2
Pathway figure: WWOX gene and gene product: tumor suppression through specific protein interactions
